Pathway: L-histidine biosynthesis
Organism: Methanothermococcus thermolithotrophicus (Methanococcus thermolithotrophicus)

Class: Amino-acid biosynthesis

Sub-pathway: L-histidine from 5-phospho-alpha-D-ribose 1-diphosphate
Step 4 of 9: 1-(5-phosphoribosyl)-5-[(5-phosphoribosylamino)methylideneamino] imidazole-4-carboxamide isomerase, gene hisA, UniProt Q50757, EC 5.3.1.16
  1-(5-phospho-beta-D-ribosyl)-5-[(5-phospho-beta-D-ribosylamino)methylideneamino]imidazole-4-carboxamide = 5-[(5-phospho-1-deoxy-D-ribulos-1-ylimino)methylamino]-1-(5-phospho-beta-D-ribosyl)imidazole-4-carboxamide [RHEA:15469]
  Location: Cytoplasm
